NFKBIL1
Organism: Homo sapiens
Identifier: Q9UBC1
Protein name: NF-kappa-B inhibitor-like protein 1

Regulation collected from pathway and interaction resources:
AR (Androgen receptor) regulates transcription of NFKBIL1 [HTRIdb; PMID 20610535]
FOXP3 (Forkhead box protein P3) regulates transcription of NFKBIL1 [HTRIdb; PMID 20554955]
MYC (Myc proto-oncogene protein) induces transcription of NFKBIL1 [DoRothEA-A, HTRI, HTRIdb, RegNetwork, TRED, DoRothEA confidence A; PMID 12747840]
TCF3 (Transcription factor E2-alpha) induces transcription of NFKBIL1 [HTRI, HTRIdb, DoRothEA confidence D; PMID 15473256]
USF1 (Upstream stimulatory factor 1) induces transcription of NFKBIL1 [HTRI, HTRIdb, DoRothEA confidence D; PMID 15473256]
Binding partners, no direction known: GEMIN4 [InnateDB, SPIKE; PMID 17353931, 17145710]; KRT77 [InnateDB, SPIKE; PMID 17353931, 17145710]; LUC7L [HINT, InnateDB, SPIKE; PMID 17353931, 33961781, 17145710]; MRPL44 [InnateDB, SPIKE; PMID 17353931, 17145710]; MRPS18B [InnateDB, SPIKE; PMID 17353931]; MRPS22 [InnateDB, SPIKE; PMID 17353931, 17145710]; MRPS34 [InnateDB, SPIKE; PMID 17353931, 17145710]; PNN [HINT, InnateDB, SPIKE; PMID 17353931, 33961781, 17145710]; RFXANK [InnateDB, SPIKE; PMID 17353931]; RNPS1 [HINT, IntAct, SPIKE; PMID 17353931, 33961781, 17145710]

Intercellular roles and location: intracellular